Automatic matches of the figure's words to Homo sapiens gene names (unchecked): ACE2, ACE, TMPRSS2, PPIA
Automatic matches of the figure's words to Mus musculus gene names (unchecked): Ace2, Ace, Tmprss2, Ppia

Caption: The life cycle of SARS-CoV-2 and its possible inhibitors. SARS-CoV-2 enters the target cells via an endosomal pathway. The S protein binds with the angiotensin-converting enzyme 2 (ACE2) of the cell primed by serine protease TMPRSS2. Viral RNA is unveiled in the cytoplasm to produce PP1a and PP1ab polyproteins, which are cleaved to form non-structural proteins. These non-structural proteins facilitate the formation of negative RNA by the process of replication and transcription. This, in turn, translates to N protein, another set of translation takes in the endoplasmic reticulum-ERGIC-Golgi to produce structural proteins (S, M, and E). Finally, the packing of viral RNA with N proteins and further assembly of S, M, and E proteins take place to form SARS-CoV-2 buds, which are released from the infected cell by exocytosis. Various drugs that are shown to inhibit the SARS-CoV-2 at various stages are CQ/HCQ, Chloroquine/Hydroxychloroquine; L, Lopinavir; R1, Ritonavir; I, Ivermectin; R, Remdesivir, R2, Resveratrol; D, Darunavir; C, Camostat.
Paper: Available Compounds With Therapeutic Potential Against COVID-19: Antimicrobial Therapies, Supportive Care, and Probable Vaccines. Rajnish Kumar, et al. Front Pharmacol. 2020;11:582025. PMC7573470, F1
Pathway figure: Life cycle of SARS-CoV-2 and its possible inhibitors
